3-hydroxyethylbacteriochlorophyllide-a:ferredoxin oxidoreductase
KEGG reaction R09060

## Equation
3-Hydroxyethylchlorophyllide a + 2 Reduced ferredoxin + ATP + H2O + 2 H+ <=> 3-Hydroxyethylbacteriochlorophyllide a + 2 Oxidized ferredoxin + ADP + Orthophosphate

## Compounds
- H2O (C00001, H2O)
- ATP (C00002, C10H16N5O13P3)
- ADP (C00008, C10H15N5O10P2)
- Orthophosphate (C00009, H3PO4)
- H+ (C00080, H)
- Reduced ferredoxin (C00138)
- Oxidized ferredoxin (C00139)
- 3-Hydroxyethylbacteriochlorophyllide a (C18153, C35H38MgN4O6)
- 3-Hydroxyethylchlorophyllide a (C18154, C35H36MgN4O6)

## Substrate-product pairs
- 3-Hydroxyethylbacteriochlorophyllide a / 3-Hydroxyethylchlorophyllide a (RC01008)

## Pathways
- Porphyrin metabolism (map00860)
- Biosynthesis of secondary metabolites (map01110)

## Enzymes
- 1.3.99.36 cypemycin cysteine dehydrogenase (decarboxylating) (EC 1.3.7.15)

## Orthologs
- 3,8-divinyl chlorophyllide a/chlorophyllide a reductase subunit X (bchX, K11333)
- 3,8-divinyl chlorophyllide a/chlorophyllide a reductase subunit Y (bchY, K11334)
- 3,8-divinyl chlorophyllide a/chlorophyllide a reductase subunit Z (bchZ, K11335)

## Cross-references
- RHEA: 48951
